3-oxoacyl-[acyl-carrier-protein] synthase I
KEGG ortholog K00647
Symbol: fabB
EC: 2.3.1.41

Reactions catalysed
  Acyl-[acyl-carrier protein] + Malonyl-[acyl-carrier protein] <=> 3-Oxoacyl-[acyl-carrier protein] + CO2 + Acyl-carrier protein (R02768)
  Acetyl-[acyl-carrier protein] + Malonyl-[acyl-carrier protein] <=> Acetoacetyl-[acp] + CO2 + Acyl-carrier protein (R04355)
  Dodecanoyl-[acyl-carrier protein] + Malonyl-[acyl-carrier protein] <=> 3-Oxotetradecanoyl-[acp] + CO2 + Acyl-carrier protein (R04726)
  Butyryl-[acp] + Malonyl-[acyl-carrier protein] <=> 3-Oxohexanoyl-[acp] + CO2 + Acyl-carrier protein (R04952)
  Hexanoyl-[acp] + Malonyl-[acyl-carrier protein] <=> 3-Oxooctanoyl-[acp] + CO2 + Acyl-carrier protein (R04957)
  Octanoyl-[acp] + Malonyl-[acyl-carrier protein] <=> 3-Oxodecanoyl-[acp] + CO2 + Acyl-carrier protein (R04960)
  Decanoyl-[acp] + Malonyl-[acyl-carrier protein] <=> 3-Oxododecanoyl-[acp] + CO2 + Acyl-carrier protein (R04963)
  Tetradecanoyl-[acp] + Malonyl-[acyl-carrier protein] <=> 3-Oxohexadecanoyl-[acp] + CO2 + Acyl-carrier protein (R04968)
  Hexadecanoyl-[acp] + Malonyl-[acyl-carrier protein] <=> 3-Oxostearoyl-[acp] + Acyl-carrier protein + CO2 (R07762)
  Malonyl-[acp] methyl ester + Malonyl-[acyl-carrier protein] <=> 3-Ketoglutaryl-[acp] methyl ester + CO2 + Acyl-carrier protein (R10115)
  Glutaryl-[acp] methyl ester + Malonyl-[acyl-carrier protein] <=> 3-Ketopimeloyl-[acp] methyl ester + CO2 + Acyl-carrier protein (R10119)

Pathways
  Fatty acid biosynthesis (map00061)
  Biotin metabolism (map00780)
  Metabolic pathways (map01100)
  Fatty acid metabolism (map01212)
  Biosynthesis of cofactors (map01240)

Modules
  Fatty acid biosynthesis, elongation (M00083)
  Pimeloyl-ACP biosynthesis, BioC-BioH pathway, malonyl-ACP => pimeloyl-ACP (M00572)

Functional classification
  KEGG Orthology (KO) > Brite Hierarchies > Protein families: metabolism > Lipid biosynthesis proteins
  Enzymes > 2. Transferases > 2.3  Acyltransferases > 2.3.1  Transferring groups other than aminoacyl groups > 2.3.1.41  beta-ketoacyl-[acyl-carrier-protein] synthase I
  Lipid biosynthesis proteins > Fatty acid synthase > Component type

Genes in model organisms
  Escherichia coli K-12 MG1655: fabB
  Pseudomonas aeruginosa PAO1: PA0098, fabB

Cross-references
  COG: COG0304
  GO: 0004315

References
  Kauppinen S et al. beta-Ketoacyl-ACP synthase I of Escherichia coli: nucleotide sequence of the fabB gene and identification of the cerulenin binding residue. Carlsberg Res Commun 53:357-70 (1988) PMID:3076376
